iECNA114_1301: Transport, Outer Membrane Porin (part 1 of 2)
Organism: Escherichia coli NA114
289 reactions and 6 genes.
The model file names no subsystems; reactions are grouped by the subsystem or pathway that their identifiers have in BiGG, VMH, KEGG or MetaCyc, so a group may be only a fragment of its pathway.

1. Meso-2,6-Diaminoheptanedioate transport via diffusion (extracellular to periplasm) (26DAHtex)
   Meso-2,6-Diaminoheptanedioate [extracellular space] ⇌ Meso-2,6-Diaminoheptanedioate [periplasm]
   Genes: phoE or ECNA114_1015 or ompN or ompC

2. (R)-Propane-1,2-diol transport via diffusion (extracellular to periplasm) (12PPDRtex)
   (R)-Propane-1,2-diol [extracellular space] ⇌ (R)-Propane-1,2-diol [periplasm]
   Genes: phoE or ECNA114_1015 or ompN or ompC

3. (S)-Propane-1,2-diol transport via diffusion (extracellular to periplasm) (12PPDStex)
   (S)-Propane-1,2-diol [extracellular space] ⇌ (S)-Propane-1,2-diol [periplasm]
   Genes: phoE or ECNA114_1015 or ompN or ompC

4. 23cAMP transport via diffusion (extracellular to periplasm) (23CAMPtex)
   2',3'-Cyclic AMP [extracellular space] ⇌ 2',3'-Cyclic AMP [periplasm]
   Genes: phoE or ECNA114_1015 or ompN or ompC

5. 23cCMP transport via diffusion (extracellular to periplasm) (23CCMPtex)
   2',3'-Cyclic CMP [extracellular space] ⇌ 2',3'-Cyclic CMP [periplasm]
   Genes: phoE or ECNA114_1015 or ompN or ompC

6. 23cGMP transport via diffusion (extracellular to periplasm) (23CGMPtex)
   2',3'-Cyclic GMP [extracellular space] ⇌ 2',3'-Cyclic GMP [periplasm]
   Genes: phoE or ECNA114_1015 or ompN or ompC

7. 23cUMP transport via diffusion (extracellular to periplasm) (23CUMPtex)
   2',3'-Cyclic UMP [extracellular space] ⇌ 2',3'-Cyclic UMP [periplasm]
   Genes: phoE or ECNA114_1015 or ompN or ompC

8. 2,3-diaminopropionate transport via diffusion (23DAPPAtex)
   2,3-diaminopropionate [extracellular space] ⇌ 2,3-diaminopropionate [periplasm]
   Genes: phoE or ECNA114_1015 or ompN or ompC

9. 3-hydroxypropionate transport via diffusion (extracellular to periplasm) (3HPPtex)
   3-Hydroxypropanoate [extracellular space] ⇌ 3-Hydroxypropanoate [periplasm]
   Genes: ompN or ECNA114_1015 or ompC or phoE

10. 4-aminobutyrate transport via diffusion (extracellular to periplasm) (ABUTtex)
   4-Aminobutanoate [extracellular space] ⇌ 4-Aminobutanoate [periplasm]
   Genes: phoE or ECNA114_1015 or ompN or ompC

11. Acetoacetate transport via diffusion (extracellular to periplasm) (ACACtex)
   Acetoacetate [extracellular space] ⇌ Acetoacetate [periplasm]
   Genes: phoE or ECNA114_1015 or ompN or ompC

12. Acetaldehyde transport via diffusion (extracellular to periplasm) (ACALDtex)
   Acetaldehyde [extracellular space] ⇌ Acetaldehyde [periplasm]
   Genes: phoE or ECNA114_1015 or ompN or ompC

13. N-acetyl-D-galactosamine 1-phosphate transport via diffusion (extracellular to periplasm) (ACGAL1Ptex)
   N-Acetyl-D-galactosamine 1-phosphate [extracellular space] ⇌ N-Acetyl-D-galactosamine 1-phosphate [periplasm]
   Genes: phoE or ECNA114_1015 or ompN or ompC

14. N-acetyl-D-galactosamine transport via diffusion (extracellular to periplasm) (ACGALtex)
   N-Acetyl-D-galactosamine [extracellular space] ⇌ N-Acetyl-D-galactosamine [periplasm]
   Genes: phoE or ECNA114_1015 or ompN or ompC

15. LalaDgluMdap (tripeptide) transport via diffusion (extracellular to periplasm) (3PEPTtex)
   L-alanine-D-glutamate-meso-2,6-diaminoheptanedioate [extracellular space] ⇌ L-alanine-D-glutamate-meso-2,6-diaminoheptanedioate [periplasm]
   Genes: phoE or ECNA114_1015 or ompN or ompC

16. 3UMP transport via diffusion (extracellular to periplasm) (3UMPtex)
   3 UMP [extracellular space] ⇌ 3 UMP [periplasm]
   Genes: phoE or ECNA114_1015 or ompN or ompC

17. 4-hydroxyphenylacetaldehyde transport via diffusion (extracellular to periplasm) (4HOXPACDtex)
   4-Hydroxyphenylacetaldehyde [extracellular space] ⇌ 4-Hydroxyphenylacetaldehyde [periplasm]
   Genes: phoE or ECNA114_1015 or ompN or ompC

18. N-acetyl-D-glucosamine 1-phosphate transport via diffusion (extracellular to periplasm) (ACGAM1Ptex)
   N-Acetyl-D-glucosamine 1-phosphate [extracellular space] ⇌ N-Acetyl-D-glucosamine 1-phosphate [periplasm]
   Genes: phoE or ECNA114_1015 or ompN or ompC

19. LalaDgluMdapDala (pentapeptide) transport via diffusion (extracellular to periplasm) (4PEPTtex)
   L-alanine-D-glutamate-meso-2,6-diaminoheptanedioate-D-alanine [extracellular space] ⇌ L-alanine-D-glutamate-meso-2,6-diaminoheptanedioate-D-alanine [periplasm]
   Genes: phoE or ECNA114_1015 or ompN or ompC

20. 5-Dehydro-D-gluconate transport via diffusion (extracellular to periplasm) (5DGLCNtex)
   5-Dehydro-D-gluconate [extracellular space] ⇌ 5-Dehydro-D-gluconate [periplasm]
   Genes: phoE or ECNA114_1015 or ompC or ompN

21. N-Acetyl-D-glucosamine transport via diffusion (extracellular to periplasm) (ACGAtex)
   N-Acetyl-D-glucosamine [extracellular space] ⇌ N-Acetyl-D-glucosamine [periplasm]
   Genes: phoE or ECNA114_1015 or ompN or ompC

22. 5-Methylthio-D-ribose transport via proton diffusion (extracellular to periplasm) (5MTRtex)
   5-Methylthio-D-ribose [extracellular space] ⇌ 5-Methylthio-D-ribose [periplasm]
   Genes: ompN or ECNA114_1015 or ompC or phoE

23. N-acetyl-D-mannosamine transport via diffusion (extracellular to periplasm) (ACMANAtex)
   N-Acetyl-D-mannosamine [extracellular space] ⇌ N-Acetyl-D-mannosamine [periplasm]
   Genes: phoE or ECNA114_1015 or ompN or ompC

24. N-acetylmuramate transport via diffusion (extracellular to periplasm) (ACMUMtex)
   N-Acetylmuramate [extracellular space] → N-Acetylmuramate [periplasm]
   Genes: phoE or ECNA114_1015 or ompN or ompC

25. Agmatine transport via diffusion (extracellular to periplasm) (AGMtex)
   Agmatine [extracellular space] ⇌ Agmatine [periplasm]
   Genes: phoE or ECNA114_1015 or ompN or ompC

26. Dihydroxyphenylacetaldehyde transport via diffusion (extracellular to periplasm) (34dhpactex)
   3,4-Dihydroxyphenylacetaldehyde [extracellular space] ⇌ 3,4-Dihydroxyphenylacetaldehyde [periplasm]
   Genes: phoE or ECNA114_1015 or ompN or ompC

27. O-Acetyl-L-serine transport via diffusion (extracellular to periplasm) (ACSERtex)
   O-Acetyl-L-serine [extracellular space] ⇌ O-Acetyl-L-serine [periplasm]
   Genes: ompN or ompC or phoE or ECNA114_1015

28. Acetate transport via diffusion (extracellular to periplasm) (ACtex)
   Acetate [extracellular space] ⇌ Acetate [periplasm]
   Genes: phoE or ECNA114_1015 or ompN or ompC

29. 3AMP transport via diffusion (extracellular to periplasm) (3AMPtex)
   3 AMP [extracellular space] ⇌ 3 AMP [periplasm]
   Genes: phoE or ECNA114_1015 or ompN or ompC

30. Adenine transport via diffusion (extracellular to periplasm) (ADEtex)
   Adenine [extracellular space] ⇌ Adenine [periplasm]
   Genes: phoE or ECNA114_1015 or ompN or ompC

31. Alpha-ketoglutarate transport via diffusion (extracellular to periplasm) (AKGtex)
   2-Oxoglutarate [extracellular space] ⇌ 2-Oxoglutarate [periplasm]
   Genes: phoE or ECNA114_1015 or ompN or ompC

32. 3CMP transport via diffusion (extracellular to periplasm) (3CMPtex)
   3 CMP [extracellular space] ⇌ 3 CMP [periplasm]
   Genes: phoE or ECNA114_1015 or ompN or ompC

33. D-alanyl-D-alanine (DalaDala) transport via diffusion (extracellular to periplasm) (ALAALAtex)
   D-Alanyl-D-alanine [extracellular space] ⇌ D-Alanyl-D-alanine [periplasm]
   Genes: phoE or ECNA114_1015 or ompN or ompC

34. 3GMP transport via diffusion (extracellular to periplasm) (3GMPtex)
   Guanosine 3 phosphate [extracellular space] ⇌ Guanosine 3 phosphate [periplasm]
   Genes: ECNA114_1015 or ompN or ompC or phoE

35. L-alanine transport via diffusion (extracellular to periplasm) (ALAtex)
   L-Alanine [extracellular space] ⇌ L-Alanine [periplasm]
   Genes: phoE or ECNA114_1015 or ompN or ompC

36. Allantoin transport via diffusion (extracellular to periplasm) (ALLTNtex)
   Allantoin [extracellular space] ⇌ Allantoin [periplasm]
   Genes: phoE or ECNA114_1015 or ompN or ompC

37. Arbutin transport via diffusion (extracellular to periplasm) (ARBTtex)
   Arbutin [extracellular space] → Arbutin [periplasm]
   Genes: ompC or ompN or phoE or ECNA114_1015

38. Allose transport via diffusion (extracellular to periplasm) (ALLtex)
   D-Allose [extracellular space] ⇌ D-Allose [periplasm]
   Genes: phoE or ECNA114_1015 or ompN or ompC

39. L-arabinose transport via diffusion (extracellular to periplasm) (ARBtex)
   L-Arabinose [extracellular space] ⇌ L-Arabinose [periplasm]
   Genes: phoE or ECNA114_1015 or ompN or ompC

40. L-arginine transport via diffusion (extracellular to periplasm) (ARGtex)
   L-Arginine [extracellular space] ⇌ L-Arginine [periplasm]
   Genes: phoE or ECNA114_1015 or ompN or ompC

41. L-ascorbate transport via diffusion (extracellular to periplasm) (ASCBtex)
   L-Ascorbate [extracellular space] ⇌ L-Ascorbate [periplasm]
   Genes: phoE or ECNA114_1015 or ompN or ompC

42. AMP transport via diffusion (extracellular to periplasm) (AMPtex)
   AMP [extracellular space] ⇌ AMP [periplasm]
   Genes: ompC or ECNA114_1015 or ompN or phoE

43. GlcNAc-anhMurNAc transport via diffusion (extracellular to periplasm) (ANHGMtex)
   N-Acetyl-D-glucosamine(anhydrous)N-Acetylmuramic acid [extracellular space] ⇌ N-Acetyl-D-glucosamine(anhydrous)N-Acetylmuramic acid [periplasm]
   Genes: phoE or ECNA114_1015 or ompN or ompC

44. L-asparagine transport via diffusion (extracellular to periplasm) (ASNtex)
   L-Asparagine [extracellular space] ⇌ L-Asparagine [periplasm]
   Genes: phoE or ECNA114_1015 or ompN or ompC

45. Arsenite transport via diffusion (extracellular to periplasm) (ASO3tex)
   Arsenite [extracellular space] ⇌ Arsenite [periplasm]
   Genes: phoE or ECNA114_1015 or ompN or ompC

46. L-aspartate transport via diffusion (extracellular to periplasm) (ASPtex)
   L-Aspartate [extracellular space] ⇌ L-Aspartate [periplasm]
   Genes: phoE or ECNA114_1015 or ompN or ompC

47. CO2 transport via diffusion (extracellular to periplasm) (CO2tex)
   CO2 [extracellular space] ⇌ CO2 [periplasm]
   Genes: phoE or ECNA114_1015 or ompN or ompC

48. Cobalt (Co+2) transport via diffusion (extracellular to periplasm) (COBALT2tex)
   Co2+ [extracellular space] ⇌ Co2+ [periplasm]
   Genes: phoE or ECNA114_1015 or ompN or ompC

49. L-Cysteinylglycine transport via diffusion (extracellular to periplasm) (CGLYtex)
   Cys Gly [extracellular space] ⇌ Cys Gly [periplasm]
   Genes: phoE or ECNA114_1015 or ompN or ompC

50. Choline transport via diffusion (extracellular to periplasm) (CHLtex)
   Choline [extracellular space] ⇌ Choline [periplasm]
   Genes: phoE or ECNA114_1015 or ompN or ompC

51. Chitobiose transport via diffusion (extracellular to periplasm) (CHTBStex)
   N,N'-diacetylchitobiose [extracellular space] ⇌ N,N'-diacetylchitobiose [periplasm]
   Genes: ompC or ECNA114_1015 or ompN or phoE

52. Beta-alanine transport via diffusion (extracellular to periplasm) (BALAtex)
   Beta-Alanine [extracellular space] ⇌ Beta-Alanine [periplasm]
   Genes: phoE or ECNA114_1015 or ompN or ompC

53. Citrate transport via diffusion (extracellular to periplasm) (CITtex)
   Citrate [extracellular space] ⇌ Citrate [periplasm]
   Genes: phoE or ECNA114_1015 or ompN or ompC

54. D-carnitine transport via diffusion (extracellular to periplasm) (CRNDtex)
   D-Carnitine [extracellular space] ⇌ D-Carnitine [periplasm]
   Genes: ompN or ompC or ECNA114_1015 or phoE

55. L-carnitine transport via diffusion (extracellular to periplasm) (CRNtex)
   L-Carnitine [extracellular space] ⇌ L-Carnitine [periplasm]
   Genes: phoE or ECNA114_1015 or ompN or ompC

56. Cytosine transport via diffusion (extracellular to periplasm) (CSNtex)
   Cytosine [extracellular space] ⇌ Cytosine [periplasm]
   Genes: phoE or ECNA114_1015 or ompN or ompC

57. Chloride (Cl-1) transport via diffusion (extracellular to periplasm) (CLtex)
   Chloride [extracellular space] ⇌ Chloride [periplasm]
   Genes: phoE or ECNA114_1015 or ompN or ompC

58. CMP transport via diffusion (extracellular to periplasm) (CMPtex)
   CMP [extracellular space] ⇌ CMP [periplasm]
   Genes: phoE or ECNA114_1015 or ompN or ompC

59. Chloramphenicol transport via diffusion (extracellular to periplasm) (CMtex)
   Chloramphenicol [extracellular space] ⇌ Chloramphenicol [periplasm]
   Genes: ompN or ompC or ECNA114_1015 or phoE

60. Copper (Cu+2) transport via diffusion (extracellular to periplasm) (CU2tex)
   Copper [extracellular space] ⇌ Copper [periplasm]
   Genes: ompC or phoE or ECNA114_1015 or ompN

61. Biotin transport via diffusion (extracellular to periplasm) (BTNtex)
   Biotin [extracellular space] ⇌ Biotin [periplasm]
   Genes: ompC or ompN or phoE or ECNA114_1015

62. Copper (Cu+1) transport via diffusion (extracellular to periplasm) (CUtex)
   Cu+ [extracellular space] ⇌ Cu+ [periplasm]
   Genes: phoE or ECNA114_1015 or ompN or ompC

63. Cyanide transport via diffusion (extracellular to periplasm) (CYANtex)
   Hydrogen cyanide [extracellular space] ⇌ Hydrogen cyanide [periplasm]
   Genes: phoE or ECNA114_1015 or ompN or ompC

64. Cyanate transport via diffusion (extracellular to periplasm) (CYNTtex)
   Cyanate [extracellular space] ⇌ Cyanate [periplasm]
   Genes: phoE or ECNA114_1015 or ompN or ompC

65. Decanoate transport via diffusion (extracellular to periplasm) (DCAtex)
   Decanoate (n-C10:0) [extracellular space] ⇌ Decanoate (n-C10:0) [periplasm]
   Genes: phoE or ECNA114_1015 or ompN or ompC

66. DCMP transport via diffusion (extracellular to periplasm) (DCMPtex)
   DCMP [extracellular space] ⇌ DCMP [periplasm]
   Genes: phoE or ECNA114_1015 or ompN or ompC

67. D-cysteine transport via diffusion (extracellular to periplasm) (CYSDtex)
   D-Cysteine [extracellular space] ⇌ D-Cysteine [periplasm]
   Genes: phoE or ECNA114_1015 or ompN or ompC

68. L-cysteine transport via diffusion (extracellular to periplasm) (CYStex)
   L-Cysteine [extracellular space] ⇌ L-Cysteine [periplasm]
   Genes: phoE or ECNA114_1015 or ompN or ompC

69. Butanesulfonate transport via diffusion (extracellular to periplasm) (BUTSO3tex)
   Butanesulfonate [extracellular space] ⇌ Butanesulfonate [periplasm]
   Genes: phoE or ECNA114_1015 or ompN or ompC

70. 2-dehydro-3-deoxy-D-gluconate transport via diffusion (extracellular to periplasm) (DDGLCNtex)
   2-Dehydro-3-deoxy-D-gluconate [extracellular space] ⇌ 2-Dehydro-3-deoxy-D-gluconate [periplasm]
   Genes: ECNA114_1015 or ompN or ompC or phoE

71. DGMP transport via diffusion (extracellular to periplasm) (DGMPtex)
   DGMP [extracellular space] ⇌ DGMP [periplasm]
   Genes: phoE or ECNA114_1015 or ompN or ompC

72. Deoxyguanosine transport via diffusion (extracellular to periplasm) (DGSNtex)
   Deoxyguanosine [extracellular space] ⇌ Deoxyguanosine [periplasm]
   Genes: phoE or ECNA114_1015 or ompN or ompC

73. Cytidine transport via diffusion (extracellular to periplasm) (CYTDtex)
   Cytidine [extracellular space] ⇌ Cytidine [periplasm]
   Genes: phoE or ECNA114_1015 or ompN or ompC

74. Dihydroxyacetone transport via diffusion (extracellular to periplasm) (DHAtex)
   Dihydroxyacetone [extracellular space] ⇌ Dihydroxyacetone [periplasm]
   Genes: phoE or ECNA114_1015 or ompN or ompC

75. Butyrate transport via diffusion (extracellular to periplasm) (BUTtex)
   Butyrate (n-C4:0) [extracellular space] ⇌ Butyrate (n-C4:0) [periplasm]
   Genes: phoE or ECNA114_1015 or ompN or ompC

76. D-lactate transport via diffusion (extracellular to periplasm) (D_LACtex)
   D-Lactate [extracellular space] ⇌ D-Lactate [periplasm]
   Genes: phoE or ECNA114_1015 or ompN or ompC

77. D-Alanine transport via diffusion (extracellular to periplasm) (DALAtex)
   D-Alanine [extracellular space] ⇌ D-Alanine [periplasm]
   Genes: phoE or ECNA114_1015 or ompN or ompC

78. DAMP transport via diffusion (extracellular to periplasm) (DAMPtex)
   DAMP [extracellular space] ⇌ DAMP [periplasm]
   Genes: phoE or ECNA114_1015 or ompN or ompC

79. 1,5-Diaminopentane transport via diffusion (extracellular to periplasm) (DAPtex)
   1,5-Diaminopentane [extracellular space] ⇌ 1,5-Diaminopentane [periplasm]
   Genes: phoE or ECNA114_1015 or ompN or ompC

80. Calcium (Ca+2) transport via diffusion (extracellular to periplasm) (CA2tex), EC 3.6.3.8
   Calcium [extracellular space] ⇌ Calcium [periplasm]
   Genes: phoE or ECNA114_1015 or ompN or ompC

81. DIMP transport via diffusion (extracellular to periplasm) (DIMPtex)
   DIMP C10H12N4O7P [extracellular space] ⇌ DIMP C10H12N4O7P [periplasm]
   Genes: phoE or ECNA114_1015 or ompN or ompC

82. Deoxyinosine transport via diffusion (extracellular to periplasm) (DINStex)
   Deoxyinosine [extracellular space] ⇌ Deoxyinosine [periplasm]
   Genes: phoE or ECNA114_1015 or ompN or ompC

83. Dimethyl sulfoxide transport via diffusion (extracellular to periplasm) (DMSOtex)
   Dimethyl sulfoxide [extracellular space] ⇌ Dimethyl sulfoxide [periplasm]
   Genes: phoE or ECNA114_1015 or ompN or ompC

84. Dimethyl sulfide transport via diffusion (extracellular to periplasm) (DMStex)
   Dimethyl sulfide [extracellular space] ⇌ Dimethyl sulfide [periplasm]
   Genes: phoE or ECNA114_1015 or ompN or ompC

85. Dopamine transport via diffusion (extracellular to periplasm) (DOPAtex)
   Dopamine [extracellular space] ⇌ Dopamine [periplasm]
   Genes: phoE or ECNA114_1015 or ompN or ompC

86. Doxorubicin transport via diffusion (extracellular to periplasm) (DOXRBCNtex)
   Doxorubicin [extracellular space] ⇌ Doxorubicin [periplasm]
   Genes: ompN or ompC or ECNA114_1015 or phoE

87. D-serine transport via diffusion (extracellular to periplasm) (DSERtex)
   D-Serine [extracellular space] ⇌ D-Serine [periplasm]
   Genes: phoE or ECNA114_1015 or ompN or ompC

88. DTMP transport via diffusion (extracellular to periplasm) (DTMPtex)
   DTMP [extracellular space] ⇌ DTMP [periplasm]
   Genes: phoE or ECNA114_1015 or ompN or ompC

89. DUMP transport via diffusion (extracellular to periplasm) (DUMPtex)
   DUMP [extracellular space] ⇌ DUMP [periplasm]
   Genes: phoE or ECNA114_1015 or ompN or ompC

90. Ethanolamine transport via diffusion (extracellular) (ETHAtex)
   Ethanolamine [extracellular space] ⇌ Ethanolamine [periplasm]
   Genes: phoE or ECNA114_1015 or ompN or ompC

91. Ethanesulfonate transport via diffusion (extracellular to periplasm) (ETHSO3tex)
   Ethanesulfonate [extracellular space] ⇌ Ethanesulfonate [periplasm]
   Genes: phoE or ECNA114_1015 or ompN or ompC

92. Ethanol transport via diffusion (extracellular to periplasm) (ETOHtex)
   Ethanol [extracellular space] ⇌ Ethanol [periplasm]
   Genes: phoE or ECNA114_1015 or ompN or ompC

93. Fructose 6-phosphate transport via diffusion (extracellular to periplasm) (F6Ptex)
   D-Fructose 6-phosphate [extracellular space] ⇌ D-Fructose 6-phosphate [periplasm]
   Genes: phoE or ECNA114_1015 or ompN or ompC

94. Cadmium (Cd+2) transport via diffusion (extracellular to periplasm) (CD2tex)
   Cadmium [extracellular space] ⇌ Cadmium [periplasm]
   Genes: phoE or ECNA114_1015 or ompN or ompC

95. Formate transport via diffusion (extracellular to periplasm) (FORtex)
   Formate [extracellular space] ⇌ Formate [periplasm]
   Genes: phoE or ECNA114_1015 or ompN or ompC

96. Iron (III) transport via diffusion (extracellular to periplasm) (FE3tex)
   Iron (Fe3+) [extracellular space] ⇌ Iron (Fe3+) [periplasm]
   Genes: phoE or ECNA114_1015 or ompN or ompC

97. Formaldehyde transport via diffusion (extracellular to periplasm) (FALDtex)
   Formaldehyde [extracellular space] ⇌ Formaldehyde [periplasm]
   Genes: phoE or ECNA114_1015 or ompN or ompC

98. Fructoselysine transporter via diffusion (extracellular) (FRULYStex)
   Fructoselysine [extracellular space] ⇌ Fructoselysine [periplasm]
   Genes: phoE or ECNA114_1015 or ompN or ompC

99. D-fructuronate transport via diffusion (extracellular) (FRUURtex)
   D-Fructuronate [extracellular space] ⇌ D-Fructuronate [periplasm]
   Genes: phoE or ECNA114_1015 or ompN or ompC

100. Iron (II) transport via diffusion (extracellular to periplasm) (FE2tex)
   Fe2+ [extracellular space] ⇌ Fe2+ [periplasm]
   Genes: phoE or ECNA114_1015 or ompN or ompC

101. D-fructose transport via diffusion (extracellular to periplasm) (FRUtex)
   D-Fructose [extracellular space] ⇌ D-Fructose [periplasm]
   Genes: phoE or ECNA114_1015 or ompN or ompC

102. Glycerophoglycerol transport via diffusion (extracellular to periplasm) (G3PGtex)
   Glycerophosphoglycerol [extracellular space] ⇌ Glycerophosphoglycerol [periplasm]
   Genes: phoE or ECNA114_1015 or ompN or ompC

103. Glycero-3-phospho-1-inositol transport via diffusion (extracellular to periplasm) (G3PItex)
   Sn-Glycero-3-phospho-1-inositol [extracellular space] ⇌ Sn-Glycero-3-phospho-1-inositol [periplasm]
   Genes: phoE or ECNA114_1015 or ompN or ompC

104. Glycerophosphserine transport via diffusion (extracellular to periplasm) (G3PStex)
   Glycerophosphoserine [extracellular space] ⇌ Glycerophosphoserine [periplasm]
   Genes: phoE or ECNA114_1015 or ompN or ompC

105. GDP transport via diffusion (extracellular to periplasm) (GDPtex)
   GDP [extracellular space] ⇌ GDP [periplasm]
   Genes: ompN or ompC or ECNA114_1015 or phoE

106. L-fucose transport via diffusion (extracellular to periplasm) (FUCtex)
   L-Fucose [extracellular space] ⇌ L-Fucose [periplasm]
   Genes: phoE or ECNA114_1015 or ompN or ompC

107. Glucose 6-phosphate transport via diffusion (extracellular to periplasm) (G6Ptex)
   D-Glucose 6-phosphate [extracellular space] ⇌ D-Glucose 6-phosphate [periplasm]
   Genes: phoE or ECNA114_1015 or ompN or ompC

108. D-galactose 1-phosphate transport via diffusion (extracellular to periplasm) (GAL1Ptex)
   Alpha-D-Galactose 1-phosphate [extracellular space] ⇌ Alpha-D-Galactose 1-phosphate [periplasm]
   Genes: phoE or ECNA114_1015 or ompN or ompC

109. Beta D-galactose transport via diffusion (extracellular to periplasm) (GALBDtex)
   Beta D-Galactose [extracellular space] ⇌ Beta D-Galactose [periplasm]
   Genes: phoE or ECNA114_1015 or ompN or ompC

110. L-galactonate transport via diffusion (extracellular to periplasm) (GALCTNLtex)
   L-Galactonate [extracellular space] ⇌ L-Galactonate [periplasm]
   Genes: ompC or ompN or ECNA114_1015 or phoE

111. D-gluconate transport via diffusion (extracellular to periplasm) (GLCNtex)
   D-Gluconate [extracellular space] ⇌ D-Gluconate [periplasm]
   Genes: phoE or ECNA114_1015 or ompN or ompC

112. D-galactonate transport via diffusion (extracellular to periplasm) (GALCTNtex)
   D-Galactonate [extracellular space] ⇌ D-Galactonate [periplasm]
   Genes: phoE or ECNA114_1015 or ompN or ompC

113. D-galactarte transport via diffusion (extracellular to periplasm) (GALCTtex)
   D-Galactarate [extracellular space] ⇌ D-Galactarate [periplasm]
   Genes: phoE or ECNA114_1015 or ompN or ompC

114. D-glucarate transport via diffusion (extracellular to periplasm) (GLCRtex)
   D-Glucarate [extracellular space] ⇌ D-Glucarate [periplasm]
   Genes: phoE or ECNA114_1015 or ompN or ompC

115. Galactitol transport via diffusion (extracellular to periplasm) (GALTtex)
   Galactitol [extracellular space] ⇌ Galactitol [periplasm]
   Genes: phoE or ECNA114_1015 or ompN or ompC

116. D-glucuronate 1-phosphate transport via diffusion (extracellular to periplasm) (GLCUR1Ptex)
   D-Glucuronate 1-phosphate [extracellular space] ⇌ D-Glucuronate 1-phosphate [periplasm]
   Genes: phoE or ECNA114_1015 or ompN or ompC

117. D-glucuronat transport via diffusion (extracellular to periplasm) (GLCURtex)
   D-Glucuronate [extracellular space] ⇌ D-Glucuronate [periplasm]
   Genes: phoE or ECNA114_1015 or ompN or ompC

118. D-galacturonate transport via diffusion (extracellular to periplasm) (GALURtex)
   D-Galacturonate [extracellular space] ⇌ D-Galacturonate [periplasm]
   Genes: phoE or ECNA114_1015 or ompN or ompC

119. Glucose transport via diffusion (extracellular to periplasm) (GLCtex_copy1)
   D-Glucose [extracellular space] ⇌ D-Glucose [periplasm]
   Genes: phoE or ECNA114_1015 or ompN or ompC

120. D-galactose transport via diffusion (extracellular to periplasm) (GALtex)
   D-Galactose [extracellular space] ⇌ D-Galactose [periplasm]
   Genes: phoE or ECNA114_1015 or ompN or ompC

121. D-glucosamine 6-phosphate transport via diffusion (extracellular to periplasm) (GAMAN6Ptex)
   D-Glucosamine 6-phosphate [extracellular space] ⇌ D-Glucosamine 6-phosphate [periplasm]
   Genes: phoE or ECNA114_1015 or ompN or ompC

122. Fumarate transport via diffusion (extracellular to periplasm) (FUMtex)
   Fumarate [extracellular space] ⇌ Fumarate [periplasm]
   Genes: phoE or ECNA114_1015 or ompN or ompC

123. D-glucosamine transport via diffusion (extracellular to periplasm) (GAMtex)
   D-Glucosamine [extracellular space] ⇌ D-Glucosamine [periplasm]
   Genes: phoE or ECNA114_1015 or ompN or ompC

124. L-glutamine transport via diffusion (extracellular to periplasm) (GLNtex)
   L-Glutamine [extracellular space] ⇌ L-Glutamine [periplasm]
   Genes: phoE or ECNA114_1015 or ompN or ompC

125. Gamma-butyrobetaine transport via diffusion (extracellular to periplasm) (GBBTNtex)
   Gamma-butyrobetaine [extracellular space] ⇌ Gamma-butyrobetaine [periplasm]
   Genes: phoE or ECNA114_1015 or ompN or ompC

126. Fusidic acid transport via diffusion (extracellular to periplasm) (FUSAtex)
   Fusidic acid [extracellular space] ⇌ Fusidic acid [periplasm]
   Genes: ompN or ompC or ECNA114_1015 or phoE

127. L-glutamate transport via diffusion (extracellular to periplasm) (GLUtex)
   L-Glutamate [extracellular space] ⇌ L-Glutamate [periplasm]
   Genes: phoE or ECNA114_1015 or ompN or ompC

128. Glyceraldehyde transport via diffusion (extracellular to periplasm) (GLYALDtex)
   D-Glyceraldehyde [extracellular space] ⇌ D-Glyceraldehyde [periplasm]
   Genes: phoE or ECNA114_1015 or ompN or ompC

129. Glycine betaine transport via diffusion (extracellular to periplasm) (GLYBtex)
   Glycine betaine [extracellular space] ⇌ Glycine betaine [periplasm]
   Genes: phoE or ECNA114_1015 or ompN or ompC

130. Glycerol-2-phosphate transport via diffusion (extracellular to periplasm) (GLYC2Ptex)
   Glycerol 2-phosphate [extracellular space] ⇌ Glycerol 2-phosphate [periplasm]
   Genes: ompC or phoE or ECNA114_1015 or ompN

131. Glycerol-3-phosphate transport via diffusion (extracellular to periplasm) (GLYC3Ptex)
   Glycerol 3-phosphate [extracellular space] ⇌ Glycerol 3-phosphate [periplasm]
   Genes: phoE or ECNA114_1015 or ompN or ompC

132. D-glucose 1-phosphate transport via diffusion (G1Ptex)
   D-Glucose 1-phosphate [extracellular space] ⇌ D-Glucose 1-phosphate [periplasm]
   Genes: phoE or ECNA114_1015 or ompN or ompC

133. D-glycerate transport via diffusion (extracellular to periplasm) (GLYCAtex)
   (R)-Glycerate [extracellular space] ⇌ (R)-Glycerate [periplasm]
   Genes: phoE or ECNA114_1015 or ompN or ompC

134. Guanosine transport via diffusion (extracellular to periplasm) (GSNtex)
   Guanosine [extracellular space] ⇌ Guanosine [periplasm]
   Genes: phoE or ECNA114_1015 or ompN or ompC

135. Glutathione (ox) transport via diffusion (extracellular to periplasm) (GTHOXtex)
   Oxidized glutathione [extracellular space] ⇌ Oxidized glutathione [periplasm]
   Genes: phoE or ECNA114_1015 or ompN or ompC

136. Glycolate transport via diffusion (extracellular to periplasm) (GLYCLTtex)
   Glycolate [extracellular space] ⇌ Glycolate [periplasm]
   Genes: phoE or ECNA114_1015 or ompN or ompC

137. Glutathione transport via diffusion (extracellular to periplasm) (GTHRDtex)
   Reduced glutathione [extracellular space] ⇌ Reduced glutathione [periplasm]
   Genes: phoE or ECNA114_1015 or ompN or ompC

138. Glycerol transport via diffusion (extracellular to periplasm) (GLYCtex)
   Glycerol [extracellular space] ⇌ Glycerol [periplasm]
   Genes: phoE or ECNA114_1015 or ompN or ompC

139. GTP transport via diffusion (extracellular to periplasm) (GTPtex)
   GTP [extracellular space] ⇌ GTP [periplasm]
   Genes: phoE or ECNA114_1015 or ompN or ompC

140. Glycine transport via diffusion (extracellular to periplasm) (GLYtex)
   Glycine [extracellular space] ⇌ Glycine [periplasm]
   Genes: phoE or ECNA114_1015 or ompN or ompC

141. GMP transport via diffusion (extracellular to periplasm) (GMPtex)
   GMP [extracellular space] ⇌ GMP [periplasm]
   Genes: ompN or ompC or phoE or ECNA114_1015

142. Hydrogen peroxide transport via diffusion (external) (H2O2tex)
   Hydrogen peroxide [extracellular space] ⇌ Hydrogen peroxide [periplasm]
   Genes: phoE or ECNA114_1015 or ompN or ompC

143. H2O transport via diffusion (extracellular to periplasm) (H2Otex)
   H2O [extracellular space] ⇌ H2O [periplasm]
   Genes: ompA or ompC or phoE or ompG or ompN or ECNA114_1015 (can also be spontaneous)